Pathway figure: Metabolic pathway of adenosine generation and consequent immunosuppression
Paper: Cell Death, Molecular Targeted Therapies, and Metabolic Reprogramming in EGFR-Mutant Lung Cancer. Himani Joshi, et al. Cancers (Basel). 2025 Sep;17(17). PMC12427363, F6
Candidate Homo sapiens genes, from OCR of the figure and alias matching: ATP8A2, ENTPD1, WDTC1, APRT, MFAP1, NT5E

Caption: Metabolic pathway of adenosine generation and consequent immunosuppression. Hydrolysis of ATP by the ectonucleotidases CD39 and CD73 ultimately leads adenosine generation. Adenosine potentiates the immune-suppressive actions of Tregs, type 1 regulatory T cells, macrophages, and myeloid-derived suppressor cells, and also facilitates antigen tolerance, as well as blocking memory T cells from becoming effector cells
